MNXR132273: subtilisin

Reaction: Benzyloxycarbonyl-Ala-Ala-Nva-p-nitroanilide + H2O = Benzyloxycarbonyl-Ala-Ala-Nva + 4-nitroaniline
Not balanced or not checked.
EC numbers: 3.4.21.62 (subtilisin)

The same reaction in each source database:
- SABIO-RK 13722: H2O + Benzyloxycarbonyl-Ala-Ala-Nva-p-nitroanilide = 4-Nitroaniline + Benzyloxycarbonyl-Ala-Ala-Nva
